Pathway figure: Phospholipase D2 (PLD2) action in bone cells
Paper: Functional Role of Phospholipase D in Bone Metabolism. Hyun-Ju Kim, et al. J Bone Metab. 2023 May;30(2). PMC10346002, F3
Automatic matches of the figure's words to Homo sapiens gene names (unchecked): CSF1, CSF1R, PLD2, AKT1, AKT2, AKT3, PIK3CA, PIK3CB, PIK3CD, PIK3CG, PIK3R3, PIK3R4, PIK3R5, PIK3R6, PIK3R1, PIK3R2, GSK3A, GSK3B

Caption: Schematic diagram of phospholipase D2 (PLD2) action in bone cells. In osteoclasts, PLD2 forms a complex with the macrophage colony-stimulating factor (M-CSF) receptor (c-Fms) and phosphoinositide 3-kinase (PI3K) and antagonizes cell migration and microtubule stability by attenuating the Akt/glycogen synthase kinase-3β (GSK-3β) signaling pathway, thereby leading to impaired bone resorption. On the other hand, PLD2 does not affect bone formation
